alanylclavam, 2-hydroxymethylclavam, 2-formyloxymethylclavam, clavam-2-carboxylate biosynthetic gene cluster from Streptomyces clavuligerus ATCC 27064 (MIBiG BGC0000843)

Organism: Streptomyces clavuligerus ATCC 27064 (NCBI taxon 1901)
Biosynthetic class: other, non-nrp beta-lactam
Locus: CM000913.1, positions 3437628-3461293. Evidence linking the locus to the compound: Knock-out studies; Heterologous expression; Gene expression correlated with compound production
Annotation: completeness complete, quality questionable.

Compounds
alanylclavam: C8H12N2O4, 200.0797 Da; SMILES C1[C@H]2N(C1=O)C[C@@H](O2)C[C@@H](C(=O)O)N; bioactivity: antibacterial, antifungal; database ids pubchem:194618, chemspider:168852
2-hydroxymethylclavam: C6H9NO3, 143.0582 Da; SMILES C1[C@H]2N(C1=O)C[C@@H](O2)CO; bioactivity: antibacterial, antifungal; database ids pubchem:3050259, chemspider:2312342
2-formyloxymethylclavam: C7H9NO4, 171.0532 Da; SMILES C1[C@H]2N(C1=O)C[C@@H](O2)COC=O; bioactivity: antibacterial, antifungal; database ids pubchem:46173888
clavam-2-carboxylate: C6H7NO4, 157.0375 Da; SMILES C1[C@H]2N(C1=O)C[C@@H](O2)C(=O)O; bioactivity: antibacterial, antifungal; database ids pubchem:15573391

Genes, in cluster order
cvm10 (SCLAV_2920, EFG07991.1; 560 aa, - strand): Putative serine-threonine protein kinase. role: activation / processing; domains Pkinase
cvm9 (SCLAV_2921, EFG07992.1; 182 aa, - strand): DNA-binding protein. role: activation / processing
cvm6 (SCLAV_2922, EFG07993.1; 452 aa, - strand): Putative pyridoxal phosphate-dependent aminotransferase. predicted role: biosynthetic, additional; domain order Aminotran_3
cvm5 (SCLAV_2923, EFG07994.1; 394 aa, + strand): Flavin-dependent oxidoreductase, F420-dependent methylene-tetrahydromethanopterin reductase. role: scaffold biosynthesis (shown by knock-out)
cvm4 (SCLAV_2924, EFG07995.1; 328 aa, + strand): Alpha/beta hydrolase. predicted role: biosynthetic, additional; domains PF00561; EC 2.3.1.31
cas1 (SCLAV_2925, EFG07996.1; 324 aa, - strand): Clavaminate synthase 1. role: scaffold biosynthesis (shown by knock-out); domain order TauD; EC 1.14.11.21
cvm1 (SCLAV_2926, EFG07997.1; 344 aa, + strand): Aldo/keto reductase. role: scaffold biosynthesis (shown by knock-out)
cvm2 (SCLAV_2927, EFG07998.1; 151 aa, + strand): Hypothetical protein. role: scaffold biosynthesis (shown by knock-out)
cvm3 (SCLAV_2928, EFG07999.1; 170 aa, + strand): Flavin reductase-like protein. role: precursor biosynthesis (shown by knock-out)
cvm7 (SCLAV_2929, EFG08000.1; 1114 aa, - strand): DnrI/RedD/AfsR-family transcriptional regulator. role: activation / processing
cvm11 (SCLAV_2930, EFG08001.1; 216 aa, - strand): Putative translocator. role: activation / processing
cvm12 (SCLAV_2931, EFG08002.1; 445 aa, + strand): Putative transcriptional regulatory protein. role: activation / processing
cvm13 (SCLAV_2932, EFG08003.1; 390 aa, + strand): Beta-aspartyl-peptidase. EC 3.5.1.1
cvmH (SCLAV_2933, EFG08004.1; 318 aa, + strand): LanU-like protein. predicted role: biosynthetic, additional; domains Abhydrolase_6, PF00561
cvmP (SCLAV_2934, EFG08005.1; 687 aa, - strand): putative protein-arginine deiminase. EC 3.5.3.15
cvmG (SCLAV_2935, EFG08006.1; 240 aa, + strand): Hypothetical protein

References: PMID 22435762, PMID 1472501, PMID 10223939, PMID 2207091, PMID 15644894, PMID 17317567